Pathway: UDP-N-acetyl-alpha-D-glucosamine biosynthesis
Organism: Vesicomyosocius okutanii subsp. Calyptogena okutanii (strain HA)

Class: Nucleotide-sugar biosynthesis

Sub-pathway: N-acetyl-alpha-D-glucosamine 1-phosphate from alpha-D-glucosamine 6-phosphate (route II)
Step 2 of 2: Bifunctional protein GlmU, gene glmU (COSY_0932), UniProt A5CVK9, EC 2.7.7.23, 2.3.1.157
  alpha-D-glucosamine 1-phosphate + acetyl-CoA = N-acetyl-alpha-D-glucosamine 1-phosphate + CoA + H(+) [RHEA:13725]
  N-acetyl-alpha-D-glucosamine 1-phosphate + UTP + H(+) = UDP-N-acetyl-alpha-D-glucosamine + diphosphate [RHEA:13509]
  Cofactors: Mg(2+)
  Location: Cytoplasm
  Evidence for the pathway: by sequence model

Sub-pathway: UDP-N-acetyl-alpha-D-glucosamine from N-acetyl-alpha-D-glucosamine 1-phosphate
Step 1 of 1: Bifunctional protein GlmU, gene glmU (COSY_0932), UniProt A5CVK9, EC 2.7.7.23, 2.3.1.157
  alpha-D-glucosamine 1-phosphate + acetyl-CoA = N-acetyl-alpha-D-glucosamine 1-phosphate + CoA + H(+) [RHEA:13725]
  N-acetyl-alpha-D-glucosamine 1-phosphate + UTP + H(+) = UDP-N-acetyl-alpha-D-glucosamine + diphosphate [RHEA:13509]
  Cofactors: Mg(2+)
  Location: Cytoplasm
  Function: Catalyzes the last two sequential reactions in the de novo biosynthetic pathway for UDP-N-acetylglucosamine (UDP-GlcNAc). The C-terminal domain catalyzes the transfer of acetyl group from acetyl coenzyme A to glucosamine-1-phosphate (GlcN-1-P) to produce N-acetylglucosamine-1-phosphate (GlcNAc-1-P), which is converted into UDP-GlcNAc by the transfer of uridine 5-monophosphate (from uridine 5-triphosphate), a reaction catalyzed by the N-terminal domain.
  Evidence for the pathway: by sequence model
